Caption: The glycan parts of important members are shown for each series. The downstream biosynthetic steps are identical for all members of a row, although they may vary in linkage orientation. The six-membered pyranose rings are numbered counterclockwise, starting from the bottom (C1, except for C2 in Neu5Ac), and the ring oxygen is symbolized with a black dot. Neu5Ac moieties are rearranged for clarity, and all linkages are mediated by O2 or O8. Most of the gangliosides (e.g. LM1) can be further modified, e.g. by fucosylation. Linkages involving Neu5Ac are present in the α conformation, all other linkages are in the β conformation. Boxes represent three distinguishable sialoglycotopes that contain linkages found in GT1a (blue, representative for [α-2,8]), GD1a (green, [α-2,3]), and 3’-6’-iso-LD1 (also referred to as DSLNT, orange, [α-2,6]). The naming is according to the corresponding gangliosides; if possible, the Svennerholm shorthand is used [–] All biosynthetic routes were verified using the KEGG metabolic pathway database []. A prototype glycan that exemplifies the different positions of Gal and Neu5Ac moieties is depicted on the lower right. The glycan portions investigated in this study are highlighted by purple boxes.
Paper: Structural and Functional Analysis of Murine Polyomavirus Capsid Proteins Establish the Determinants of Ligand Recognition and Pathogenicity. Michael H. C. Buch, et al. PLoS Pathog. 2015 Oct;11(10):e1005104. PMC4608799, Fig 1
Pathway figure: Structural and Functional Analysis of Murine Polyomavirus Capsid Proteins Establish the Determinants of Ligand Recognition and Pathogenicity
